L-leucine biosynthesis in Kineococcus radiotolerans (strain ATCC BAA-149 / DSM 14245 / SRS30216)

Class: Amino-acid biosynthesis

Sub-pathway: L-leucine from 3-methyl-2-oxobutanoate
Step 1 of 4: 2-isopropylmalate synthase, gene leuA (Krad_3377), UniProt A6WDF2, EC 2.3.3.13
  3-methyl-2-oxobutanoate + acetyl-CoA + H2O = (2S)-2-isopropylmalate + CoA + H(+) [RHEA:21524]
  Cofactors: Mg(2+)
  Location: Cytoplasm
  Evidence for the pathway: by sequence model
Step 2 of 4: 3-isopropylmalate dehydratase large subunit, gene leuC (Krad_1358), UniProt A6W7Q7, EC 4.2.1.33
  (2R,3S)-3-isopropylmalate = (2S)-2-isopropylmalate [RHEA:32287]
  Cofactors: [4Fe-4S] cluster
  Function: Catalyzes the isomerization between 2-isopropylmalate and 3-isopropylmalate, via the formation of 2-isopropylmaleate.
  Evidence for the pathway: by sequence model
Step 2 of 4: 3-isopropylmalate dehydratase small subunit, gene leuD (Krad_1359), UniProt A6W7Q8, EC 4.2.1.33
  (2R,3S)-3-isopropylmalate = (2S)-2-isopropylmalate [RHEA:32287]
  Function: Catalyzes the isomerization between 2-isopropylmalate and 3-isopropylmalate, via the formation of 2-isopropylmaleate.
  Evidence for the pathway: by sequence model
